Relations of Homo sapiens LTN1 in Comparative Toxicogenomics Database, through Pathway Commons
This database curates links between chemicals and genes. Its gene-to-gene pairs are inferred by rule, often only because both genes are linked to the same chemical, so the cited papers may not show a direct effect.

LTN1 has its expression controlled by NOG [PMID 27188386].
LTN1 has its state changed by AQP7 [PMID 11972053, 32406909]; AQP9 [PMID 11972053, 19341753, 32406909]; AS3MT [PMID 28537708, 32406909]; CTSL [PMID 23968587, 32406909]; GSTO1 [PMID 16930657, 32406909]; PNP [PMID 12928150, 19248796, 32406909]; SLCO1B1 [PMID 16479312, 32406909].
LTN1 is affected by 2,2',4,4'-Tetrabromodiphenyl ether [PMID 31675489]; 2-methylcholine [PMID 21179406]; 2-palmitoylglycerol [PMID 37199045]; CGP 52608 [PMID 28238834]; Delta(9)-tetrahydrocannabinol [PMID 16597638]; Nicotine [PMID 28065790]; Resveratrol [PMID 23557933]; Rosiglitazone [PMID 25596134]; alpha phellandrene [PMID 25075043]; aristolochic acid A [PMID 33212167]; arsenite(3-) [PMID 32406909]; benzo[a]pyrene [PMID 27901495]; benzo[a]pyrene diol epoxide I [PMID 19150397]; bisphenol A [PMID 31601247, 31675489, 32981897]; cadmium dichloride [PMID 18261755]; celastrol [PMID 17010675]; chloroacetaldehyde [PMID 25596134]; cidofovir anhydrous [PMID 25596134]; cisplatin [PMID 25596134, 27392435]; clodronic acid [PMID 25596134]; cyclosporin A [PMID 25562108]; dicrotophos [PMID 28302478]; dioxygen [PMID 25596134]; dorsomorphin [PMID 27188386]; flavouring agent [PMID 28065790].
LTN1 is affected by fulvestrant [PMID 31601247]; gedunin [PMID 17010675]; glycerol [PMID 28065790]; ifosfamide [PMID 25596134]; methyl methanesulfonate [PMID 23649840]; myricetin [PMID 29698783]; paracetamol [PMID 21420995, 33387578]; perfluorooctane-1-sulfonic acid [PMID 27153767]; propane-1,2-diol [PMID 28065790]; ribonucleotide; sunitinib [PMID 31533062]; temozolomide [PMID 31758290]; thimerosal [PMID 27188386]; trichostatin A [PMID 24935251, 26272509, 27188386]; tunicamycin [PMID 22378314]; valproic acid [PMID 23179753, 27188386]; vorinostat [PMID 27188386].
LTN1 is in a complex with G3BP1; RORA.